abcd1 (ZFIN:ZDB-GENE-050517-27)
Organism: Danio rerio
Type: Gene Ontology causal activity model

Annotated activities:
- abcd1 acts causally upstream of or within very long-chain fatty acid metabolic process [mutant phenotype: PMID 28911205]
- abcd1 acts causally upstream of or within positive regulation of myelination [mutant phenotype: PMID 28911205]
- abcd1 acts causally upstream of or within cholesterol transport [mutant phenotype: PMID 25860611]
- abcd1 acts causally upstream of or within adrenal gland development [mutant phenotype: PMID 28911205]
- abcd1 acts causally upstream of or within oligodendrocyte development [mutant phenotype: PMID 28911205]